Metabolic pathways (SABIO-RK pathway) (part 10 of 16)

1597. H2O + alpha-D-Ribose 1-methylphosphonate 5-triphosphate <-> Diphosphate + alpha-D-Ribose 1-methylphosphonate 5-phosphate
   alpha-D-ribose 1-methylphosphonate 5-triphosphate diphosphatase (EC 3.6.1.63): Escherichia coli phnM (P16689)
1598. Gibberellin A9 <-> Gibberellin A20
1599. 2 H+ + Trichloroethene <-> HCl + trans-1,2-Dichloroethene
1600. 2 H+ + Trichloroethene <-> HCl + cis-1,2-Dichloroethene
1601. 4,5-Dihydroxyphthalate <-> CO2 + 3,4-Dihydroxybenzoate
1602. Maleate <-> Fumarate
   maleate isomerase (EC 5.2.1.1): Alcaligenes faecalis maiA (O24766)
1603. NH3 + Maleate <-> H2O + Maleamate
1604. D-Ribose 5-phosphate <-> D-Ribulose 5-phosphate
   glucose-6-phosphate isomerase (EC 5.3.1.9): Lactobacillus casei
   ribose-5-phosphate isomerase (EC 5.3.1.6): Escherichia coli rpiA (P0A7Z0), rpiB (P37351); Mycobacterium tuberculosis rpiB (P9WKD7); Saccharomyces cerevisiae RKI1 (Q12189); Spinacia oleracea Q8RU73
   activators (+): Ethylamine
   inhibitors (-): 3-Phospho-D-glycerate; 4-Phospho-D-erythronate; Arabinose 5-phosphate; D-5-Phosphoribonic acid; D-Allose 6-phosphate; D-Arabinose 5-phosphate; D-Erythronic acid; D-Erythrose 4-phosphate; D-Psicose 6-phosphate; D-Xylulose 5-phosphate; Erythrose-4-phosphate; Fructose 6-phosphate; Malonate; Phosphate
1605. ATP + D-Ribose 5-phosphate <-> AMP + 5-Phospho-alpha-D-ribose 1-diphosphate
   ribose-phosphate diphosphokinase (EC 2.7.6.1): Bacillus subtilis prs (P14193); Escherichia coli prs (P0A717); Homo sapiens PRPS1 (P60891); Methanocaldococcus jannaschii prs (Q58761); Mycobacterium tuberculosis prs (P9WKE3); Rattus norvegicus Prpsap2 (O08618), Prps2 (P09330), Prps1 (P60892), Prpsap1 (Q63468); Salmonella typhimurium prs (P0A1V6); Spinacia oleracea PRS4 (Q9XGA1)
   activators (+): Mg2+; Phosphate
   inhibitors (-): ADP; Ca2+; GDP; alpha,beta-Methylene ATP
   cofactors: Mg2+; Mn2+; Phosphate
1606. ATP + NH3 + D-Ribose 5-phosphate <-> ADP + Phosphate + 5-Phospho-beta-D-ribosylamine
1607. Phosphate + D-Xylulose 5-phosphate <-> D-Glyceraldehyde 3-phosphate + H2O + Acetyl phosphate
   fructose-6-phosphate phosphoketolase (EC 4.1.2.22): Lactobacillus plantarum lp_3551 (Q88S87)
1608. Methylmalonate <-> (S)-Methylmalonate semialdehyde
1609. H2O + N-Formyl-L-aspartate <-> L-Aspartate + Formate
1610. CDPethanolamine + 1,2-Diacyl-sn-glycerol <-> CMP + Phosphatidylethanolamine
   ethanolaminephosphotransferase (EC 2.7.8.1): Bos taurus SELENOI (Q17QM4); Homo sapiens SELENOI (Q9C0D9), CEPT1 (Q9Y6K0); Saccharomyces cerevisiae CPT1 (P17898), EPT1 (P22140)
   activators (+): Phosphatidylcholine
   inhibitors (-): CDPcholine
   cofactors: Dioleoylphosphatidylcholine; Mg2+; Mn2+
1611. ATP + 1,2-Diacyl-sn-glycerol <-> ADP + 1,2-Diacyl-sn-glycerol 3-phosphate
   diacylglycerol kinase (EC 2.7.1.107): Drosophila melanogaster rdgA (Q09103); Sus scrofa DGKA (P20192)
   activators (+): 3alpha,12alpha-Dihydroxy-5beta-cholanate; Dioleoylphosphatidylcholine
   inhibitors (-): Phosphatidylinositol
   cofactors: Mg2+
1612. H2O + 1,2-Diacyl-sn-glycerol <-> Fatty acid + Acylglycerol
1613. CDPcholine + 1,2-Diacyl-sn-glycerol <-> CMP + Phosphatidylcholine
   diacylglycerol cholinephosphotransferase (EC 2.7.8.2): Homo sapiens CEPT1 (Q9Y6K0); Ricinus communis; Saccharomyces cerevisiae CPT1 (P17898), EPT1 (P22140); Secale cereale
   ethanolaminephosphotransferase (EC 2.7.8.1): Bos taurus SELENOI (Q17QM4)
   inhibitors (-): CDPethanolamine; Chelerythrine; R59949
   cofactors: Dioleoylphosphatidylcholine; Mg2+; Mn2+
1614. 1,2-Diacyl-sn-glycerol + UDPgalactose <-> UDP + 1,2-Diacyl-3-beta-D-galactosyl-sn-glycerol
1615. UDP-D-glucose + 1,2-Diacyl-sn-glycerol <-> UDP + 3-D-Glucosyl-1,2-diacylglycerol
1616. 1,2-Diacyl-sn-glycerol + UDPglucose <-> UDP + 3-D-Glucosyl-1,2-diacylglycerol
1617. UDP-D-galactose + 1,2-Diacyl-sn-glycerol <-> UDP + 1,2-Diacyl-3-beta-D-galactosyl-sn-glycerol
   monogalactosyldiacylglycerol synthase (EC 2.4.1.46): Spinacia oleracea MGD A (Q9SM44)
1618. N-Formiminoglycine <-> H2O + 5-Imidazolone
1619. NAD+ + Coenzyme A + alpha-Oxo-benzeneacetic acid <-> NADH + H+ + CO2 + Benzoyl-CoA
1620. H2O + Allantoate <-> CO2 + NH3 + Ureidoglycine
   allantoate deiminase (EC 3.5.3.9): Glycine max; Oryza sativa
1621. H2O + Allantoate <-> Urea + (-)-Ureidoglycolate
   allantoicase (EC 3.5.3.4): Burkholderia cepacia alc (Q39F96); Chlamydomonas reinhardtii EZY3 (P82678); Xenopus laevis allc (Q9W6S5)
   inhibitors (-): Acetopyruvate; Benzoylpyruvate; Glyoxylate; Maleamate; N-Ac-Phe-pyruvate; NH4+
1622. 3-(4-Hydroxyphenyl)pyruvate <-> 4-Hydroxy-enol-phenylpyruvate
   phenylpyruvate tautomerase (EC 5.3.2.1): Bos taurus MIF (P80177)
   2-hydroxymuconate tautomerase (EC 5.3.2.6): Bacillus subtilis ywhB (P70994)
   Interconverting keto- and enol- groups (EC 5.3.2): Escherichia coli pptA (P31992)
1623. O2 + 3-(4-Hydroxyphenyl)pyruvate <-> CO2 + Homogentisate
   4-hydroxyphenylpyruvate dioxygenase (EC 1.13.11.27): Arabidopsis thaliana HPD (P93836); Daucus carota; Echinochloa crus-galli; Mus musculus Hpd (P49429); Rattus norvegicus Hpd (P32755); Streptomyces avermitilis hpd (Q53586)
   inhibitors (-): DAS645; DAS869; Sulcotrione
   cofactors: Fe2+; L-Ascorbate
1624. Hygrine <-> Tropinone
1625. H2O + D-Glucono-1,5-lactone <-> D-Gluconate
1626. Coenzyme A + Triacylglycerol <-> Acyl-CoA + 1,2-Diacyl-sn-glycerol
   diacylglycerol O-acyltransferase (EC 2.3.1.20): Brassica napus
1627. H2O + Triacylglycerol <-> 1,2-Diacyl-sn-glycerol + Fatty acid
1628. H+ + NADPH + O2 + ent-7alpha-Hydroxykaur-16-en-19-oic acid <-> 2 H2O + NADP+ + Gibberellin A12 aldehyde
1629. Coenzyme A + 3-Hydroxy-3-methylglutaryl-CoA <-> H2O + Acetyl-CoA + Acetoacetyl-CoA
   hydroxymethylglutaryl-CoA synthase (EC 2.3.3.10): Enterococcus faecalis mvaS (Q9FD71); Gallus gallus HMGCS1 (P23228); Mus musculus Hmgcs2 (P54869)
   inhibitors (-): Acetyldithio-CoA
1630. 3-Hydroxy-3-methylglutaryl-CoA <-> Acetyl-CoA + Acetoacetate
   hydroxymethylglutaryl-CoA lyase (EC 4.1.3.4): Anas platyrhynchos; Homo sapiens HMGCL (P35914), HMGCLL1 (Q8TB92)
   activators (+): 1,4-Dithiothreitol; Mg2+; Mn2+
   inhibitors (-): Acetyldithio-CoA; S-(4-Carboxy-3-hydroxy-isoamyl)-CoA
   cofactors: Mg2+; Mn2+
1631. 3-Hydroxy-3-methylglutaryl-CoA <-> H2O + trans-3-Methylglutaconyl-CoA
   methylglutaconyl-CoA hydratase (EC 4.2.1.18): Homo sapiens AUH (Q13825)
1632. ATP + (R)-5-Phosphomevalonate <-> ADP + (R)-5-Diphosphomevalonate
   phosphomevalonate kinase (EC 2.7.4.2): Arachis hypogaea; Enterococcus faecalis EF_0902 (Q837E1); Hevea brasiliensis; Homo sapiens PMVK (Q15126); Sulfolobus solfataricus SSO2988 (Q97UL6)
1633. 3'-Phosphoadenylyl sulfate + 2-Aminoacrylate <-> Adenosine 3',5'-bisphosphate + L-Cysteate
1634. 4,6-Dideoxy-4-oxo-dTDP-D-glucose <-> dTDP-4-oxo-6-deoxy-D-allose
1635. 4,6-Dideoxy-4-oxo-dTDP-D-glucose <-> dTDP-4-dehydro-beta-L-rhamnose
1636. 4,6-Dideoxy-4-oxo-dTDP-D-glucose <-> 3,6-Dideoxy-3-oxo-dTDP-D-glucose
1637. Phosphate + N-Acetylneuraminate <-> Phosphoenolpyruvate + H2O + N-Acetyl-D-mannosamine
   N-acetylneuraminate synthase (EC 2.5.1.56): Campylobacter jejuni neuB1 (Q7BC51)
1638. N-Acetylneuraminate + Galactosylceramide <-> H2O + N-Acetylneuraminyl-galactosylceramide
1639. CTP + N-Acetylneuraminate <-> Diphosphate + CMP-N-acetylneuraminate
   N-acylneuraminate cytidylyltransferase (EC 2.7.7.43): Mus musculus Cmas (Q99KK2); Oncorhynchus mykiss cmas (Q90WG6); Rattus norvegicus
   cofactors: Mg2+
1640. N-Acetylneuraminate <-> Pyruvate + N-Acetyl-D-mannosamine
1641. N-Acetylneuraminate + D-Galactosylceramide <-> H2O + N-Acetylneuraminyl-galactosylceramide
1642. H2O + O2 + Spermidine <-> H2O2 + Putrescine + 3-Aminopropanal
   spermine oxidase (EC 1.5.3.16): Ascaris suum; Homo sapiens PAOX (Q6QHF9); Zea mays
1643. Spermidine + S-Adenosylmethioninamine <-> 5'-Deoxy-5'-(methylthio)adenosine + Spermine
   spermine synthase (EC 2.5.1.22): Homo sapiens SMS (P52788); Mammalia
   thermospermine synthase (EC 2.5.1.79): Thermus thermophilus speE (Q5SK28)
1644. H2O + O2 + Spermidine <-> H2O2 + 4-Aminobutanal + 1,3-Diaminopropane
   polyamine oxidase (propane-1,3-diamine-forming) (EC 1.5.3.14): Hordeum vulgare bpao2 (Q93WC0); Zea mays MPAO1 (O64411), Q9FXZ9
1645. H2O + Chlorophyll a <-> Phytol + Chlorophyllide a
   chlorophyllase (EC 3.1.1.14): Citrus sinensis; Triticum aestivum
1646. Adenosine + Homocysteine <-> H2O + S-Adenosyl-L-homocysteine
   adenosylhomocysteinase (EC 3.3.1.1): Beta vulgaris; Homo sapiens AHCY (P23526); Mesocricetus auratus
   inhibitors (-): 3-Deazaadenine; 3-Deazaadenosylhomocysteine; 3-Deazaaristeromycin; Adenine; Aristeromycin; Neplanocin A; Ribavirin
1647. H2O + Homocysteine <-> NH3 + 2-Oxobutyrate + Hydrogen sulfide
   methionine gamma-lyase (EC 4.4.1.11): Entamoeba histolytica metg (Q86D27), metg (Q86D28)
1648. O2 + D-Proline <-> H2O2 + 1-Pyrroline-2-carboxylate
   D-amino-acid oxidase (EC 1.4.3.3): Rhodosporidium toruloides DAO1 (P80324)
   glycine oxidase (EC 1.4.3.19): Bacillus subtilis thiO (O31616)
1649. O2 + 3-Ethylcatechol <-> H+ + 2-Hydroxy-6-oxo-octa-2,4-dienoate
1650. H2O + Guanosine 3'-phosphate <-> Phosphate + Guanosine
   nucleotidase (EC 3.1.3.31): Rattus norvegicus
   acid phosphatase (EC 3.1.3.2): Escherichia coli aphA (P0AE22)
   activators (+): Mg2+
1651. O2 + 2 5,6-Dihydroxyindole <-> 2 H2O + 2 Indole-5,6-quinone
1652. 3-Sulfopyruvate <-> CO2 + Sulfoacetaldehyde
   sulfopyruvate decarboxylase (EC 4.1.1.79): Methanocaldococcus jannaschii
1653. H2O + NADP+ + Benzaldehyde <-> H+ + NADPH + Benzoate
   aldehyde dehydrogenase (NAD+) (EC 1.2.1.3): Rattus norvegicus Aldh3a1 (P11883)
   aldehyde dehydrogenase [NAD(P)+] (EC 1.2.1.5): Homo sapiens ALDH3A1 (P30838); Saccharomyces cerevisiae
   aminobutyraldehyde dehydrogenase (EC 1.2.1.19): Escherichia coli patD (P77674)
   aldehyde dehydrogenase (NADP+) (EC 1.2.1.4): Arthrobacter nicotinovorans aldh (Q8GAK7); Escherichia coli aldB (P37685)
1654. NAD+ + H2O + Benzaldehyde <-> NADH + H+ + Benzoate
   aldehyde dehydrogenase (NAD+) (EC 1.2.1.3): Equus caballus ALDH2 (P12762); Homo sapiens ALDH2 (P05091), ALDH7A1 (P49419); Rattus norvegicus Aldh1a7 (P13601), Aldh1a1 (P51647)
   aldehyde dehydrogenase [NAD(P)+] (EC 1.2.1.5): Homo sapiens; Mus musculus Aldh1a3 (Q9JHW9); Rattus norvegicus; Saccharomyces cerevisiae
   long-chain-aldehyde dehydrogenase (EC 1.2.1.48): Homo sapiens
   aminobutyraldehyde dehydrogenase (EC 1.2.1.19): Escherichia coli patD (P77674)
   L-aminoadipate-semialdehyde dehydrogenase (EC 1.2.1.31): Ctenopharyngodon idella aldh7a1 (P84463)
   fluoroacetaldehyde dehydrogenase (EC 1.2.1.69): Streptomyces cattleya SCAT_0945 (F8JX40)
   alcohol dehydrogenase (EC 1.1.1.1): Homo sapiens
1655. (3-Indolyl)-glycerol phosphate <-> D-Glyceraldehyde 3-phosphate + Indole
   tryptophan synthase (EC 4.2.1.20): Escherichia coli trpA (P0A877), trpB (P0A879); Thermotoga maritima
   indole-3-glycerol-phosphate lyase (EC 4.1.2.8): Zea mays BX1 (P42390)
1656. Urea + 5-Amino-2-oxopentanoate <-> H2O + 5-Guanidino-2-oxopentanoate
1657. H2O + Urea <-> CO2 + 2 NH3
   urease (EC 3.5.1.5): Canavalia ensiformis P07374; Enterobacter aerogenes ureC (P18314), ureB (P18315), ureA (P18316); Helicobacter pylori ureA (P14916), ureB (P69996); Lactobacillus fermentum; Oryza sativa; Streptococcus salivarius ureC (P50047), ureA (Q55053), ureB (Q55054)
   inhibitors (-): Mn2+
   cofactors: Ni2+
1658. 5-Dehydro-4-deoxy-D-glucarate <-> Pyruvate + 2-Hydroxy-3-oxopropanoate
   2-dehydro-3-deoxyglucarate aldolase (EC 4.1.2.20): Escherichia coli garL (P23522)
   cofactors: Mg2+
1659. 5-Dehydro-4-deoxy-D-glucarate <-> H2O + CO2 + 2,5-Dioxopentanoate
   5-dehydro-4-deoxyglucarate dehydratase (EC 4.2.1.41): Acinetobacter baylyi ACIAD0130 (Q6FFQ1)
1660. UTP + alpha-D-Galactose 1-phosphate <-> Diphosphate + UDPgalactose
   UTP---glucose-1-phosphate uridylyltransferase (EC 2.7.7.9): Cucumis melo Q19TV8; Oryctolagus cuniculus
   UTP-monosaccharide-1-phosphate uridylyltransferase (EC 2.7.7.64): Cucumis melo USP (Q0GZS3); Pisum sativum USP (Q5W915)
1661. UTP + D-Glucose 1-phosphate <-> Diphosphate + UDPglucose
   UTP---glucose-1-phosphate uridylyltransferase (EC 2.7.7.9): Acer pseudoplatanus; Arabidopsis thaliana UGP2 (F4KGY8), UGP2 (Q9M9P3); Bos taurus UGP2 (Q07130); Cucumis melo Q19TV8; Escherichia coli; Felis silvestris catus; Homo sapiens UGP2 (Q16851); Hordeum vulgare Q43772; Oryctolagus cuniculus; Saccharomyces cerevisiae; Solanum tuberosum P19595; Sorghum bicolor
   UDP-N-acetylglucosamine diphosphorylase (EC 2.7.7.23): Escherichia coli glmU (P0ACC7); Sus scrofa
   glucose-1-phosphate cytidylyltransferase (EC 2.7.7.33): Salmonella typhi rfbF (Q8Z5I4)
   UTP-monosaccharide-1-phosphate uridylyltransferase (EC 2.7.7.64): Cucumis melo USP (Q0GZS3); Pisum sativum USP (Q5W915)
   activators (+): Glycerate 3-phosphate
   inhibitors (-): D-Galactose 1-phosphate; Phosphate; UDP; UDPgalactose
   cofactors: Mg2+
1662. ATP + NH3 + UTP <-> ADP + Phosphate + CTP
   CTP synthase (EC 6.3.4.2): Bos taurus; Escherichia coli pyrG (P0A7E5); Lactococcus lactis pyrG (Q9CI75); Lactococcus lactis subsp. cremoris pyrG (O87761); Lactococcus lactis subsp. lactis pyrG (Q9CI75)
   inhibitors (-): (S)-1-Pyrroline-5-carboxylate; 2',3'-Dialdehyde adenosine 5'-triphosphate; GTP
   cofactors: Mg2+
1663. UTP + alpha-D-Glucose 1-phosphate <-> Diphosphate + UDP-D-glucose
   UTP---glucose-1-phosphate uridylyltransferase (EC 2.7.7.9): Arabidopsis thaliana UGP3 (F4IY62); Homo sapiens UGP2 (Q16851); Solanum tuberosum P19595
   UDP-N-acetylglucosamine diphosphorylase (EC 2.7.7.23): Arabidopsis thaliana
   inhibitors (-): UDP
   cofactors: Mg2+
1664. UTP + Uridine <-> UDP + UMP
1665. UTP + 1-Phospho-alpha-D-glucuronate <-> Diphosphate + UDPglucuronate
1666. UTP + alpha-D-Galactose 1-phosphate <-> Diphosphate + UDP-D-galactose
1667. H2O + UTP <-> Phosphate + UDP
   acid phosphatase (EC 3.1.3.2): Homo sapiens ACP5 (P13686); Musa acuminata
   nucleoside-triphosphatase (EC 3.6.1.15): Bacteriophage phi-13; Bacteriophage phi-6 P4 (P11125); Bacteriophage phi-8; Homo sapiens NTPCR (Q9BSD7); SARS coronavirus
   apyrase (EC 3.6.1.5): Homo sapiens ENTPD3 (O75355), ENTPD1 (P49961), ENTPD2 (Q9Y5L3); Mus musculus Entpd2 (O55026), Entpd1 (P55772), Entpd3 (Q8BFW6), Entpd8 (Q8K0L2); Rattus norvegicus Entpd8 (Q5DRK1)
   RNA helicase (EC 3.6.4.13): Bamboo mosaic virus O37174
   cofactors: Ca2+; Mg2+
1668. H2O + UTP <-> Diphosphate + UMP
   dUTP diphosphatase (EC 3.6.1.23): Leishmania major O15826
   nucleoside-triphosphate diphosphatase (EC 3.6.1.9): Mus musculus Enpp1 (P06802); Rattus norvegicus
   ATP diphosphatase (EC 3.6.1.8): Mycobacterium smegmatis; Mycobacterium tuberculosis
1669. UTP + Cytidine <-> UDP + CMP
1670. UTP + D-Glucuronate 1-phosphate <-> Diphosphate + UDPglucuronate
   UTP-monosaccharide-1-phosphate uridylyltransferase (EC 2.7.7.64): Pisum sativum USP (Q5W915)
   glucuronate-1-phosphate uridylyltransferase (EC 2.7.7.44): Hordeum vulgare
1671. UTP + D-Tagatose 6-phosphate <-> UDP + D-Tagatose 1,6-bisphosphate
1672. H2O + 1D-myo-Inositol 1-phosphate <-> Phosphate + myo-Inositol
   inositol-phosphate phosphatase (EC 3.1.3.25): Actinidia deliciosa Q5U789; Archaeoglobus fulgidus; Bos taurus IMPA1 (P20456); Escherichia coli; Homo sapiens IMPA1 (P29218); Lilium longiflorum; Methanocaldococcus jannaschii suhB (Q57573); Rattus norvegicus; Saccharomyces cerevisiae; Thermotoga maritima
   inositol-1,4-bisphosphate 1-phosphatase (EC 3.1.3.57): Bos taurus INPP1 (P21327)
   inhibitors (-): (1S)-phosphoryloxy-(2R,4S)-dihydroxycyclohexane; Ca2+; Li+; Phosphate; Zn2+
   cofactors: Mg2+
1673. Coenzyme A + 2-Oxobutyrate <-> Formate + Propanoyl-CoA
1674. Phosphate + O2 + 2-Oxobutyrate <-> H2O + CO2 + Propanoyl phosphate
1675. H2O + Mono(2-hydroxyethyl) terephthalate <-> Glycol + Terephthalate
   mono(ethylene terephthalate) hydrolase (EC 3.1.1.102): Ideonella sakaiensis ISF6_0224 (A0A0K8P8E7); Thermobifida fusca cut2 (E5BBQ3)
1676. H2O + O2 + all-trans-Retinal <-> H2O2 + Retinoate
1677. all-trans-Retinal <-> 11-cis-Retinal
1678. NAD+ + H2O + all-trans-Retinal <-> NADH + H+ + Retinoate
   retinal dehydrogenase (EC 1.2.1.36): Mus musculus Aldh1a1 (P24549)
   aldehyde dehydrogenase [NAD(P)+] (EC 1.2.1.5): Mus musculus Aldh1a3 (Q9JHW9)
   aldehyde dehydrogenase (NAD+) (EC 1.2.1.3): Mus musculus; Rattus norvegicus Aldh1a1 (P51647)
   xanthine oxidase (EC 1.17.3.2): Mus musculus Xdh (Q00519)
   inhibitors (-): Acetaldehyde; Chloral hydrate
1679. H+ + NADPH + all-trans-Retinal <-> NADP+ + Retinol
   alcohol dehydrogenase (NADP+) (EC 1.1.1.2): Rana perezi ADH8 (O57380)
   retinol dehydrogenase (EC 1.1.1.105): Homo sapiens RDH11 (Q8TC12)
   aldehyde reductase (EC 1.1.1.21): Homo sapiens AKR1B10 (O60218), AKR1B1 (P15121)
   inhibitors (-): Tolrestat
1680. Diphosphate + GMP <-> Guanine + 5-Phospho-alpha-D-ribose 1-diphosphate
   Pentosyltransferases (EC 2.4.2): Giardia lamblia; Tritrichomonas foetus HPT (P51900)
   hypoxanthine phosphoribosyltransferase (EC 2.4.2.8): Homo sapiens HPRT1 (P00492); Leishmania tarentolae; Rattus norvegicus Hprt1 (P27605); Saccharomyces cerevisiae; Thermoanaerobacter tengcongensis Hpt (Q8R7L0); Trypanosoma cruzi HGPRTase (Q27796)
   xanthine phosphoribosyltransferase (EC 2.4.2.22): Escherichia coli gpt (P0A9M5)
   inhibitors (-): Adenosine; Cytochalasin B; Deoxyinosine; Dipyridamole
   cofactors: Mg2+
1681. H2O + GMP <-> Phosphate + Guanosine
   acid phosphatase (EC 3.1.3.2): Escherichia coli aphA (P0AE22); Homo sapiens ACP3 (P15309)
   5'-nucleotidase (EC 3.1.3.5): Bos taurus NT5E (Q05927); Drosophila melanogaster cN-IIIB (Q9W197); Escherichia coli; Helicobacter pylori hppA (Q6UC93); Homo sapiens NT5C3B (Q969T7); Rattus norvegicus Nt5c3b (Q6AYP7)
   activators (+): ATP; Cu2+; Mg2+
1682. ATP + GMP <-> ADP + GDP
   guanylate kinase (EC 2.7.4.8): Arabidopsis thaliana GK-1 (P93757); Homo sapiens GUK1 (Q16774); Rattus norvegicus Guk1 (Q71RR7)
   inhibitors (-): Thioinosine 5-phosphate
1683. H2O + 2-Hydroxy-6-oxo-6-(2-hydroxyphenyl)-hexa-2,4-dienoate <-> 2-Hydroxy-2,4-pentadienoate + Salicylate
1684. Tetracenomycin F1 <-> Tetracenomycin D3
1685. NAD+ + 6-Carboxyhexanoyl-CoA <-> NADH + H+ + 6-Carboxyhex-2-enoyl-CoA
1686. Glycerate 3-phosphate + H2O <-> Phosphate + Glycerate
   N-acylneuraminate-9-phosphatase (EC 3.1.3.29): Homo sapiens NANP (Q8TBE9)
1687. Glycerate 3-phosphate + H2O <-> Phosphate + D-Glycerate
   acid phosphatase (EC 3.1.3.2): Lupinus luteus; Solanum lycopersicum P83379
1688. Glycerate 3-phosphate + GDPmannose <-> GDP + 2-(alpha-D-Mannosyl)-3-phosphoglycerate
   mannosyl-3-phosphoglycerate synthase (EC 2.4.1.217): Pyrococcus horikoshii mngA (O58689)
   cofactors: Mg2+
1689. Glycerate 3-phosphate + NAD+ <-> NADH + H+ + 3-Phosphohydroxypyruvate
   phosphoglycerate dehydrogenase (EC 1.1.1.95): Escherichia coli serA (P0A9T0); Homo sapiens
   inhibitors (-): Serine
1690. H2O + Hydroxyatrazine <-> Ethylamine + N-Isopropylammelide
   hydroxydechloroatrazine ethylaminohydrolase (EC 3.5.4.43): Pseudomonas sp. atzB (P95442)
1691. NADP+ + D-Galactose <-> H+ + NADPH + D-Galactono-1,4-lactone
   L-arabinose 1-dehydrogenase [NAD(P)+] (EC 1.1.1.376): Azospirillum brasilense araA (Q53TZ2)
   D-xylose 1-dehydrogenase (NADP+) (EC 1.1.1.179): Trichoderma reesei
1692. H2O + O2 + D-Galactose <-> H2O2 + D-Galactonate
1693. ATP + D-Galactose <-> ADP + alpha-D-Galactose 1-phosphate
   galactokinase (EC 2.7.1.6): Escherichia coli galK (P0A6T3); Homo sapiens GALK1 (P51570); Rattus norvegicus; Vicia faba
1694. NAD+ + D-Galactose <-> NADH + H+ + D-Galactono-1,4-lactone
   aldose 1-dehydrogenase (EC 1.1.1.121): Pseudomonas reinekei
   L-arabinose 1-dehydrogenase [NAD(P)+] (EC 1.1.1.376): Azospirillum brasilense araA (Q53TZ2)
1695. H2O + Melibiose <-> D-Glucose + D-Galactose
   alpha-galactosidase (EC 3.2.1.22): Aspergillus tamarii; Bacteroides ovatus; Bacteroides thetaiotaomicron BT_1871 (Q8A6L0); Cucumis sativus; Homo sapiens GLA (P06280); Spodoptera frugiperda; Tenebrio molitor
   cofactors: Ca2+
1696. UDP-D-glucose + N-Acylsphingosine <-> UDP + Glucosylceramide
1697. UDP-D-glucose + 1,3-beta-D-Glucan <-> UDP + 1,3-beta-D-Glucan
1698. UDP-D-glucose <-> UDP-D-galactose
   UDP-glucose 4-epimerase (EC 5.1.3.2): Escherichia coli galE (P09147), galT (P09148); Homo sapiens GALE (Q14376); Hordeum vulgare UGE1 (Q58IJ6); Pinus sylvestris; Populus canadensis
   inhibitors (-): UDP; UMP
   cofactors: NAD+
1699. UDP-D-glucose + Quercetin <-> UDP + Quercetin 3-O-glucoside
   Hexosyltransferases (EC 2.4.1): Medicago truncatula UGT78G1 (A6XNC6)
1700. H2O + UDP-D-glucose <-> alpha-D-Glucose 1-phosphate + UMP
1701. UDP-D-glucose + (S)-4-Hydroxymandelonitrile <-> UDP + Dhurrin
1702. UDP-D-glucose <-> H2O + UDP-4-dehydro-6-deoxy-D-glucose
1703. UDP-D-glucose + D-Fructose <-> UDP + Sucrose
   sucrose synthase (EC 2.4.1.13): Hordeum vulgare SS2 (P31923); Saccharum hybrid; Saccharum officinarum Q9LKR0; Solanum lycopersicum P49037; Solanum tuberosum P10691, sus4 (Q7Y078)
   inhibitors (-): D-Fructose; UDP-D-glucose
1704. UDP-D-glucose + alpha-D-Galactose 1-phosphate <-> UDP-D-galactose + alpha-D-Glucose 1-phosphate
   UDP-glucose---hexose-1-phosphate uridylyltransferase (EC 2.7.7.12): Escherichia coli galE (P09147), galT (P09148); Homo sapiens GALT (P07902); Rattus norvegicus Galt (P43424)
   inhibitors (-): ADP alpha-D-glucoside; ATP; CDPglucose; GDPmannose; UDP; UDPglucuronate; UDPmannose; UMP; UTP; dTDPglucose
1705. UDP-D-glucose + Cellulose <-> UDP + Cellulose
1706. UDP-D-glucose + D-Fructose 6-phosphate <-> UDP + Sucrose 6-phosphate
   sucrose-phosphate synthase (EC 2.4.1.14): Saccharum officinarum
   inhibitors (-): Phosphate
1707. UDP-D-glucose + 3-D-Glucosyl-1,2-diacylglycerol <-> UDP + Diglucosyl-diacylglycerol
1708. 2 NAD+ + H2O + UDP-D-glucose <-> 2 NADH + H+ + UDPglucuronate
   UDP-glucose 6-dehydrogenase (EC 1.1.1.22): Saccharum hybrid
   inhibitors (-): UDPxylose
1709. UDP-D-glucose + Amylose <-> UDP + Amylose
1710. UDP-D-glucose + ROH <-> UDP + D-Glucoside
1711. Acetone cyanohydrin <-> Acetone + Cyanide
   (S)-hydroxynitrile lyase (EC 4.1.2.47): Hevea brasiliensis; Manihot esculenta HNL (P52705)
1712. UDPglucose <-> H2O + UDP-4-dehydro-6-deoxy-D-glucose
1713. UDPglucose + Quercetin <-> UDP + Quercetin 3-O-glucoside
1714. Cellulose + UDPglucose <-> UDP + Cellulose
1715. UDPglucose + 3-D-Glucosyl-1,2-diacylglycerol <-> UDP + Diglucosyl-diacylglycerol
1716. UDPglucose + N-Acylsphingosine <-> UDP + Glucosylceramide
1717. 2 NAD+ + H2O + UDPglucose <-> 2 NADH + H+ + UDPglucuronate
   UDP-glucose 6-dehydrogenase (EC 1.1.1.22): Arabidopsis thaliana UGD4 (Q9FM01), UGD3 (Q9LF33), UGD2 (Q9LIA8); Escherichia coli ugd (P76373); Homo sapiens UGDH (O60701); Lilium longiflorum; Phaseolus vulgaris; Streptococcus pyogenes hasB (P0C0F4); Zea mays
   inhibitors (-): UDPgalacturonate; UDPxylose
1718. UDPglucose + ROH <-> UDP + D-Glucoside
1719. UDPglucose + 1,3-beta-D-Glucan <-> UDP + 1,3-beta-D-Glucan
1720. alpha-D-Galactose 1-phosphate + UDPglucose <-> D-Glucose 1-phosphate + UDPgalactose
   UDP-glucose---hexose-1-phosphate uridylyltransferase (EC 2.7.7.12): Escherichia coli galT (P09148); Homo sapiens GALT (P07902)
   cofactors: Fe2+; Zn2+
1721. UDPglucose + (S)-4-Hydroxymandelonitrile <-> UDP + Dhurrin
1722. H2O + UDPglucose <-> UMP + D-Glucose 1-phosphate
   nucleoside-triphosphate diphosphatase (EC 3.6.1.9): Hordeum vulgare sagppase (Q9AVV7); Rattus norvegicus Enpp3 (P97675)
   UDP-sugar diphosphatase (EC 3.6.1.45): Sus scrofa
1723. D-Fructose 6-phosphate + UDPglucose <-> UDP + Sucrose 6-phosphate
1724. UDPglucose + (1,4-alpha-D-Glucosyl)n <-> UDP + (1,4-alpha-D-Glucosyl)n
   glycogen(starch) synthase (EC 2.4.1.11): Rattus norvegicus
1725. UDPglucose <-> UDPgalactose
   UDP-glucose 4-epimerase (EC 5.1.3.2): Arabidopsis thaliana UGE1 (Q42605), UGE3 (Q8LDN8), UGE4 (Q9C7W7), UGE5 (Q9SN58), UGE2 (Q9T0A7); Bos taurus; Escherichia coli galE (P09147); Homo sapiens GALE (Q14376); Streptococcus thermophilus galE (P21977)
   inhibitors (-): 6-Bromo-2-hydroxy-1-naphthalenecarboxaldehyde-O-uridine-oxime; UDP-6-deoxygalactose
   cofactors: NAD+
1726. D-Fructose + UDPglucose <-> UDP + Sucrose
   sucrose synthase (EC 2.4.1.13): Acer pseudoplatanus; Anabaena sp. Q9ZEV2; Daucus carota P49035; Hordeum vulgare SS1 (P31922); Oryza sativa SUS1 (P31924); Phaseolus aureus SS1 (Q01390); Pyrus pyrifolia PypSUS1 (Q9FRX3); Solanum tuberosum P10691; Vigna radiata SS1 (Q01390)
   sucrose-phosphate synthase (EC 2.4.1.14): Pisum sativum SUS2 (O24301), sus (O24302), sus3 (Q9AVR8)
   activators (+): Mg2+; Mn2+
   inhibitors (-): Cu2+; Glucose
1727. Amylose + UDPglucose <-> UDP + Amylose
1728. H2O + 3-Ureidoisobutyrate <-> CO2 + NH3 + 3-Aminoisobutanoate
   beta-ureidopropionase (EC 3.5.1.6): Zea mays B4FSZ8
1729. 5-(5-Phospho-D-ribosylaminoformimino)-1-(5-phosphoribosyl)-imidazole-4-carboxamide <-> N-(5'-Phospho-D-1'-ribulosylformimino)-5-amino-1-(5''-phospho-D-ribosyl)-4-imidazolecarboxamide
   1-(5-phosphoribosyl)-5-[(5-phosphoribosylamino)methylideneamino]imidazole-4-carboxamide isomerase (EC 5.3.1.16): Escherichia coli hisA (P10371); Streptomyces coelicolor priA (P16250); Thermotoga maritima hisA (Q9X0C7)
1730. O2 + 2,3-Dihydroxy-p-cumate <-> 2-Hydroxy-3-carboxy-6-oxo-7-methylocta-2,4-dienoate
1731. 5-Deoxodihydrokalafungin <-> Dihydrokalafungin
1732. O2 + 3-(2,3-Dihydroxyphenyl)propanoate <-> 2-Hydroxy-6-oxonona-2,4-diene-1,9-dioate
   3-carboxyethylcatechol 2,3-dioxygenase (EC 1.13.11.16): Cupriavidus necator; Escherichia coli mhpB (P0ABR9); Rhodococcus sp.
1733. H2O + 1,3,4,6-Tetrachloro-1,4-cyclohexadiene <-> HCl + 2,4,5-Trichloro-2,5-cyclohexadiene-1-ol
1734. NAD+ + 3alpha-Hydroxy-5beta-pregnane-20-one <-> NADH + H+ + 5beta-Pregnane-3,20-dione
   3alpha-hydroxysteroid dehydrogenase (A-specific) (EC 1.1.1.213): Mesocricetus auratus; Rattus norvegicus Akr1c9 (P23457)
   3(or 17)beta-hydroxysteroid dehydrogenase (EC 1.1.1.51): Rattus norvegicus Akr1c12 (Q2MHD9)
1735. NADP+ + 3alpha-Hydroxy-5beta-pregnane-20-one <-> H+ + NADPH + 5beta-Pregnane-3,20-dione
   3alpha-hydroxysteroid dehydrogenase (B-specific) (EC 1.1.1.50): Homo sapiens AKR1C4 (P17516); Mus musculus
   3alpha-hydroxysteroid dehydrogenase (A-specific) (EC 1.1.1.213): Homo sapiens AKR1C2 (P52895); Mesocricetus auratus
   3(or 17)alpha-hydroxysteroid dehydrogenase (EC 1.1.1.209): Mus musculus Akr1c21 (Q91WR5)
   20alpha-hydroxysteroid dehydrogenase (EC 1.1.1.149): Homo sapiens AKR1C1 (Q04828)
   3alpha-hydroxysteroid 3-dehydrogenase (EC 1.1.1.357): Homo sapiens AKR1C4 (P17516), AKR1C3 (P42330), AKR1C1 (Q04828)
1736. 3-Hydroxyanthranilate <-> CO2 + 2-Aminophenol
1737. O2 + 3-Hydroxyanthranilate <-> 2-Amino-3-carboxymuconate semialdehyde
   3-hydroxyanthranilate 3,4-dioxygenase (EC 1.13.11.6): Cupriavidus metallidurans nbaC (Q1LCS4)
   cofactors: Fe2+
1738. H2O + D-Glucose 6-phosphate <-> Phosphate + D-Glucose
   glucose-6-phosphatase (EC 3.1.3.9): Cavia porcellus Q8K3T9; Homo sapiens G6PC1 (P35575), G6PC3 (Q9BUM1); Rattus norvegicus G6pc1 (P43428)
   inositol-phosphate phosphatase (EC 3.1.3.25): Homo sapiens IMPA1 (P29218)
   acid phosphatase (EC 3.1.3.2): Lactococcus lactis subsp. lactis; Lupinus luteus
   inhibitors (-): Vanadate
   cofactors: Mg2+
1739. D-Glucose 6-phosphate <-> D-Fructose 6-phosphate
   glucose-6-phosphate isomerase (EC 5.3.1.9): Aeropyrum pernix pgi/pmi (Q9YE01); Archaeoglobus fulgidus; Aspergillus niger pgiA (Q874Q4); Bacillus caldotenax; Bos taurus GPI (Q3ZBD7); Conger conger; Daphnia magna; Entamoeba histolytica C4M7X4; Escherichia coli pgi (P0A6T1); Fundulus heteroclitus; Geobacillus stearothermophilus pgi1 (P13375), pgi2 (P13376); Homo sapiens GPI (P06744); Ictalurus punctatus; Lactobacillus casei; Lactococcus lactis subsp. lactis; Methanocaldococcus jannaschii pgi (Q59000); Methanosarcina mazei; Mus musculus Gpi (P06745); Mycobacterium tuberculosis pgi (A5U0Y6), pgi (P9WN69); Oryctolagus cuniculus GPI (Q9N1E2); Pisum sativum; Plasmodium falciparum GGI.R1 (P18240); Pyrobaculum aerophilum pgi/pmi (Q8ZWV0); Pyrococcus furiosus pgiA (P83194); Rattus norvegicus Gpi (Q6P6V0); Rhizobium meliloti pgiA1 (Q92MQ8); Saccharomyces cerevisiae PGI1 (P12709); Salmonella typhimurium; Spinacia oleracea; Thermococcus litoralis; Thermoplasma acidophilum Ta1419 (Q9HIC2); Trypanosoma brucei PGI (P13377); Trypanosoma cruzi; Ustilago maydis
   activators (+): Mg2+
   inhibitors (-): 1-Deoxy-D-fructose 6-phosphate; 2-Deoxy-2-fluoro-D-glucose 6-phosphate; 2-Deoxy-D-arabino-hexose 6-phosphate; 4-Phospho-D-erythronate; 5-Phospho-D-arabinonohydroxamic acid; 5-Phosphoarabinonate; 6-Phospho-D-gluconate; 6-Phosphogluconate; ADP; AMP; ATP; Arsenate; D-Arabinose 5-phosphate; D-Erythritol 4-phosphate; D-Erythrose 4-phosphate; D-Fructose 2,6-bisphosphate; D-Glucosamine 6-phosphate; D-Sorbitol 6-phosphate; Dimethylglyoxal; Erythrose-4-phosphate; Ethylenediaminetetraacetic acid; Glycerate 3-phosphate; Melarsen oxide; Phenylglyoxal; Phosphate; Phosphoenolpyruvate; Pyridoxal phosphate; Ribose 5-phosphate; Ribulose 5-phosphate; Sorbitol 6-phosphate; Suramin
   cofactors: Fe2+; Mn2+; Ni2+; Zn2+
1740. CMP + O-1-Alk-1-enyl-2-acyl-sn-glycero-3-phosphoethanolamine <-> CDPethanolamine + 1-Alkenyl-2-acylglycerol
1741. H2O + CMP <-> Cytosine + D-Ribose 5-phosphate
1742. H2O + CMP <-> Phosphate + Cytidine
   5'-nucleotidase (EC 3.1.3.5): Bos taurus NT5E (Q05927); Helicobacter pylori hppA (Q6UC93); Homo sapiens NT5C3A (Q9H0P0); Rattus norvegicus Nt5c3b (Q6AYP7)
   enzyme (EC ): Drosophila melanogaster cN-IIIB (Q9W197); Homo sapiens NT5C3B (Q969T7)
   Phosphoric monoester hydrolases (EC 3.1.3): Mus musculus Mdp1 (Q9D967)
   acid phosphatase (EC 3.1.3.2): Escherichia coli aphA (P0AE22)
   activators (+): Cu2+; Mg2+; Na+
   cofactors: Mg2+
1743. ATP + CMP <-> ADP + CDP
   UMP/CMP kinase (EC 2.7.4.14): Dictyostelium discoideum pyrK (P20425); Escherichia coli; Homo sapiens CMPK1 (P30085)
   guanylate kinase (EC 2.7.4.8): Arabidopsis thaliana GK-1 (P93757)
   (d)CMP kinase (EC 2.7.4.25): Escherichia coli cmk (P0A6I0); Mycobacterium tuberculosis cmk (P9WPA9)
   adenylate kinase (EC 2.7.4.3): Homo sapiens AK7 (Q96M32), AK8 (Q96MA6)
   nucleoside-phosphate kinase (EC 2.7.4.4): Homo sapiens
   activators (+): 1,4-Dithiothreitol
   inhibitors (-): dCMP
   cofactors: Mg2+
1744. NADP+ + Mannitol <-> H+ + NADPH + D-Fructose
   D-arabinitol dehydrogenase (NADP+) (EC 1.1.1.287): Uromyces fabae ARD1 (Q4R0J7)
   aldehyde reductase (EC 1.1.1.21): Bos taurus
1745. Glucose 6-phosphate <-> D-Fructose 6-phosphate
   glucose-6-phosphate isomerase (EC 5.3.1.9): Mus musculus Gpi (P06745); Ustilago maydis
1746. H2O + Glucose 6-phosphate <-> Phosphate + D-Glucose
1747. H2O + Glucose 6-phosphate <-> Phosphate + Glucose
   sugar-phosphatase (EC 3.1.3.23): Lactococcus lactis subsp. lactis
   N-acylneuraminate-9-phosphatase (EC 3.1.3.29): Homo sapiens NANP (Q8TBE9)
   glucose-6-phosphatase (EC 3.1.3.9): Mustela vison; Streptococcus bovis
   inositol-phosphate phosphatase (EC 3.1.3.25): Lilium longiflorum
   alkaline phosphatase (EC 3.1.3.1): Homo sapiens ALPI (P09923)
   5-amino-6-(5-phospho-D-ribitylamino)uracil phosphatase (EC 3.1.3.104): Bacillus subtilis ycsE (P42962)
   acid phosphatase (EC 3.1.3.2): Escherichia coli; Ipomoea batatas PAP1 (Q9SE00)
   Phosphoric monoester hydrolases (EC 3.1.3): Mus musculus
   activators (+): HPr S46A; HPr S46D; Mg2+
   cofactors: Fe3+; Mg2+; Mn2+
1748. Formate + Coenzyme F420 <-> CO2 + Reduced coenzyme F420
   formate dehydrogenase (EC 1.17.1.9): Methanobacterium formicicum
1749. ATP + Formate + 5'-Phosphoribosylglycinamide <-> ADP + Phosphate + 5'-Phosphoribosyl-N-formylglycinamide
   Hydroxymethyl-, formyl- and related transferases (EC 2.1.2): Escherichia coli purT (P33221)
1750. NAD+ + Formate <-> NADH + H+ + CO2
   formate dehydrogenase (EC 1.17.1.9): Candida boidinii FDH1 (O13437)
   inhibitors (-): Cyanide; Thiocyanate
1751. Formate + Coenzyme F420 <-> H+ + CO2 + Reduced coenzyme F420
   formate dehydrogenase (EC 1.17.1.9): Methanobacterium formicicum
1752. Formate + 2-Hydroxy-2,4-pentadienoate <-> H2O + 2-Hydroxymuconate semialdehyde
1753. ATP + Formate + 1-(5'-Phosphoribosyl)-5-amino-4-imidazolecarboxamide <-> ADP + Phosphate + 1-(5'-Phosphoribosyl)-5-formamido-4-imidazolecarboxamide
1754. ATP + Formate <-> ADP + Formyl phosphate
1755. 2-Mercaptoethanesulfonate + 5-Methyl-5,6,7,8-tetrahydromethanopterin <-> 5,6,7,8-Tetrahydromethanopterin + 2-(Methylthio)ethanesulfonate
1756. N-(7-Mercaptoheptanoyl)threonine O3-phosphate + 2-(Methylthio)ethanesulfonate <-> Methane + Coenzyme M 7-mercaptoheptanoylthreonine-phosphate heterodisulfide
1757. H2O + Acyl-CoA + Isopenicillin N <-> Coenzyme A + Penicillin + L-2-Aminoadipate
1758. Isopenicillin N <-> Penicillin N
1759. H2O + 2-Hydroxy-6-oxo-(2'-aminophenyl)-hexa-2,4-dienoate <-> 2-Hydroxy-2,4-pentadienoate + Anthranilate
1760. H2O + N-Acetyl-D-glucosamine <-> Acetate + D-Glucosamine
   In linear amides (EC 3.5.1): Bacillus anthracis bshB1 (Q81ST8); Bacillus cereus bshB1 (Q81FP2)
1761. ATP + N-Acetyl-D-glucosamine <-> ADP + N-Acetyl-D-glucosamine 6-phosphate
   glucokinase (EC 2.7.1.2): Aeropyrum pernix glk (Q9YA47)
   N-acetylglucosamine kinase (EC 2.7.1.59): Candida albicans HXK1 (Q59RW5); Escherichia coli nagK (P75959); Homo sapiens NAGK (Q9UJ70); Mus musculus Nagk (Q9QZ08); Rattus norvegicus Nagk (P81799); Shewanella sp. agaK (A0KYQ6); Streptococcus pyogenes
   hexokinase (EC 2.7.1.1): Bacteroides fragilis Q64YW5; Oryctolagus cuniculus; Sulfolobus tokodaii ST2354 (Q96Y14)
1762. N-Acetyl-D-glucosamine <-> N-Acetyl-D-mannosamine
   N-acylglucosamine 2-epimerase (EC 5.1.3.8): Homo sapiens
1763. O2 + 2,3-Dihydroxy-4'-chlorobiphenyl <-> 2-Hydroxy-6-oxo-6-(4'-chlorophenyl)-hexa-2,4-dienoate
1764. O2 + Naphthalene-1,2-diol <-> 2-Hydroxychromene-2-carboxylate
   1,2-dihydroxynaphthalene dioxygenase (EC 1.13.11.56): Sphingobium xenophagum nsaC (P74836)
1765. O2 + Reduced ferredoxin + 11-Deoxycorticosterone <-> H2O + Oxidized ferredoxin + Corticosterone
   steroid 11beta-monooxygenase (EC 1.14.15.4): Rattus norvegicus Cyp11b1 (P15393)
   inhibitors (-): S-Petasin
1766. 2 H+ + O2 + Choline + 2 Reduced ferredoxin <-> 2 H2O + 2 Oxidized ferredoxin + Betaine aldehyde
1767. O2 + Reduced ferredoxin + 11-Deoxycortisol <-> H2O + Oxidized ferredoxin + Cortisol
1768. H2O + NADP+ + Phenylacetaldehyde <-> H+ + NADPH + Phenylacetic acid
   aminobutyraldehyde dehydrogenase (EC 1.2.1.19): Escherichia coli patD (P77674)
   phenylacetaldehyde dehydrogenase (EC 1.2.1.39): Aromatoleum aromaticum ebA4954 (Q5P171)
1769. NAD+ + H2O + Phenylacetaldehyde <-> NADH + H+ + Phenylacetic acid
   aldehyde dehydrogenase (NAD+) (EC 1.2.1.3): Bos taurus; Equus caballus ALDH2 (P12762); Homo sapiens ALDH2 (P05091), ADH1A (P07327); Rattus norvegicus
   aminobutyraldehyde dehydrogenase (EC 1.2.1.19): Escherichia coli patD (P77674)
   phenylacetaldehyde dehydrogenase (EC 1.2.1.39): Aromatoleum aromaticum ebA4954 (Q5P171)
1770. NAD+ + 2 H2O + (S)-1-Pyrroline-5-carboxylate <-> NADH + H+ + L-Glutamate
   L-glutamate gamma-semialdehyde dehydrogenase (EC 1.2.1.88): Bos taurus ALDH4A1 (A7YWE4); Rattus norvegicus Aldh4a1 (P0C2X9); Solanum tuberosum
   inhibitors (-): NaCl
1771. 2 H2O + NADP+ + (S)-1-Pyrroline-5-carboxylate <-> H+ + L-Glutamate + NADPH
   L-glutamate gamma-semialdehyde dehydrogenase (EC 1.2.1.88): Solanum tuberosum
1772. H2O + O2 + 1,3-Diaminopropane <-> NH3 + H2O2 + 3-Aminopropanal
   primary-amine oxidase (EC 1.4.3.21): Nicotiana tabacum MPO1 (A4GZ88)
1773. H2O + NADP+ + 4-Aminobutanal <-> H+ + NADPH + 4-Aminobutanoate
   aminobutyraldehyde dehydrogenase (EC 1.2.1.19): Escherichia coli patD (P77674)
1774. NAD+ + H2O + 4-Aminobutanal <-> NADH + H+ + 4-Aminobutanoate
   aldehyde dehydrogenase (NAD+) (EC 1.2.1.3): Homo sapiens ALDH2 (P05091), ALDH9A1 (P49189)
   aminobutyraldehyde dehydrogenase (EC 1.2.1.19): Escherichia coli patD (P77674); Homo sapiens ALDH9A1 (P49189); Rattus norvegicus Aldh9a1 (Q9JLJ3)
   With NAD(+) or NADP(+) as acceptor (EC 1.2.1): Rattus norvegicus Q7M053
   inhibitors (-): Citral
1775. H2O + O2 + Sarcosine <-> Glycine + H2O2 + Formaldehyde
   With oxygen as acceptor (EC 1.5.3): Escherichia coli solA (P40874)
1776. Glutaconyl-1-CoA <-> CO2 + Crotonoyl-CoA
   glutaconyl-CoA decarboxylase (EC 7.2.4.5): Acidaminococcus fermentans gcdA (Q06700), gcdB (Q9ZAA6), gcdC (Q9ZAA7), gcdD (Q9ZAA8)
   activators (+): Li+; Na+
   cofactors: Biotin; Biotin methyl ester; N6-D-Biotinyl-L-lysine
1777. H2O + Glutaconyl-1-CoA <-> 2-Hydroxyglutaryl-CoA
1778. NH3 + Succinate semialdehyde + Cyanide <-> H2O + gamma-Amino-gamma-cyanobutanoate
1779. H2O + Cyclohex-1-ene-1-carboxyl-CoA <-> 2-Hydroxycyclohexane-1-carboxyl-CoA